llgl1 (ZFIN:ZDB-GENE-060825-69)
Organism: Danio rerio
Type: Gene Ontology causal activity model

Annotated activities:
- llgl1 acts causally upstream of or within plasma membrane bounded cell projection assembly [genetic interaction, mutant phenotype: PMID 27249668]
- llgl1 acts causally upstream of or within neural retina development [mutant phenotype: PMID 22492354]
- llgl1 acts causally upstream of or within posterior lateral line neuromast development [mutant phenotype: PMID 19208766]
- llgl1 acts causally upstream of or within regulation of Notch signaling pathway [mutant phenotype: PMID 22492354]
Other statements:
- llgl1 (located in basolateral plasma membrane) [direct assay: PMID 22492354]